Possible Homo sapiens genes, matched automatically to the figure's text: PAM, LRIT1, SHCBP1, FAS-AS1, KRAS, HRAS, NRAS, SH3BP5, PLK4

Caption: The biosynthetic pathway of phenolic acids in plants. TAT: tyrosine aminotransferase; HPPR: 4-hydroxyphenylpyruvate reductase; PAL: phenylalanine ammonia-lyase; C4H: cinnamic acid 4-hydroxylase; 4CL: 4-coumarate-CoA ligase; RAS: rosmarinic acid synthase [28,30,31]
Paper: Accumulation of Polyphenols and Associated Gene Expression in Hairy Roots of Salvia viridis Exposed to Methyl Jasmonate. Izabela Grzegorczyk-Karolak, et al. Int J Mol Sci. 2024 Jan;25(2). PMC10815010, F4
Pathway figure: Biosynthetic pathway of phenolic acids in plants
